Type: protein
Organism: Homo sapiens

Curated causal relations that act on it:
1. MAPK1 (Mitogen-activated protein kinase 1) stabilizes [this protein] by phosphorylation at Ser446 (TNKLCQFsPVQELSE).
  Evidence (PMID 15689616; Chlorocebus aethiops): Phosphorylation of Ser-446 determines stability of MKP-7. We also determined that MKP-7 phosphorylated at Ser-446 has a longer half-life than unphosphorylated form of the wild type protein, as does a phospho-mimic mutant of MKP-7. These results indicate that activation of the ERK pathway strongly blocks JNK activation through stabilization of MKP-7 mediated by phosphorylation.

Regulated entity: DUSP16
Identifier: Q9BY84
Protein name: Dual specificity protein phosphatase 16